Data on one enzyme class from the literature (BRENDA) (part 3 of 3)

Miyata, M.; Watase, H.; Hori, W.; Shimada, M.; Nagata, K.; Gonzalez, F.J.; Yamazoe, Y. Role for enhanced faecal excretion of bile acid in hydroxysteroid sulfotransferase-mediated protection against lithocholic acid-induced liver toxicity (2006), Xenobiotica, 36, 631-644.
Organisms: Mus musculus
Natural substrates and products: 3'-phosphoadenylyl sulfate + dehydroepiandrosterone -> adenosine 3',5'-bisphosphate + dehydroepiandrosterone 3-sulfate; Sult2a is involved in 3alpha-sulfation of bile acids, e.g. of litocholic acid, required for enhanced faecal excretion of bile acid in hydroxysteroid sulfotransferase-mediated protection against lithocholic acid-induced liver toxicity, overview
Inhibitors (-): dehydroepiandrosterone (substrate inhibition)
Specific activity: determination of 3alpha-sulfated bile acids
Localisation: cytosol
Source tissue: liver; farnesoid X receptor FXR-null mice express a constitutively high level of SULT2A
Variants: farnesoid X receptor FXR-null mice express a constitutively high level of SULT2A

Senggunprai, L.; Yoshinari, K.; Yamazoe, Y. Inhibitory effects of kynurenic acid, a tryptophan metabolite, and its derivatives on cytosolic sulfotransferases (2009), Biochem. J., 422, 455-462.
Organisms: Homo sapiens, Mus musculus
Natural substrates and products: 3'-phosphoadenylyl sulfate + 1-naphthol -> adenosine 3',5'-bisphosphate + 1-naphthyl sulfate [Mus musculus, Homo sapiens]; 3'-phosphoadenylyl sulfate + 3,4-dihydroxyphenylacetic acid -> adenosine 3',5'-bisphosphate + ? [Mus musculus, Homo sapiens]; 3'-phosphoadenylyl sulfate + 4-nitrophenol -> adenosine 3',5'-bisphosphate + 4-nitrophenyl sulfate [Mus musculus, Homo sapiens]; 3'-phosphoadenylyl sulfate + beta-estradiol -> adenosine 3',5'-bisphosphate + beta-estradiol 3-sulfate [Mus musculus, Homo sapiens]; 3'-phosphoadenylyl sulfate + dehydroepiandrosterone -> adenosine 3',5'-bisphosphate + ? [Mus musculus, Homo sapiens]; 3'-phosphoadenylyl sulfate + desipramine -> adenosine 3',5'-bisphosphate + ? [Mus musculus, Homo sapiens]; 3'-phosphoadenylyl sulfate + L-triiodothyronine -> adenosine 3',5'-bisphosphate + ? [Mus musculus, Homo sapiens]; 3'-phosphoadenylyl sulfate + xanthurenic acid -> adenosine 3',5'-bisphosphate + ? [Mus musculus, Homo sapiens]
Inhibitors (-): 2,6-Dichloro-4-nitrophenol (non-specific SULT inhibitor) [Homo sapiens]; 5,7-dichlorokynurenic acid [Homo sapiens, Mus musculus]; gavestinel (i.e. 4,6-dichloro-3-[(1E)-3-oxo-3-(phenylamino)-1-propenyl]-1H-indole-2-carboxylic acid sodium salt) [Homo sapiens, Mus musculus]; Kynurenic acid (exhibits selective inhibitory effects on Sult1b1-mediated sulfation of various compounds with IC50 values in the low micromolar range) [Homo sapiens]; Kynurenic acid [Mus musculus]; L689,560 (i.e. trans-2-carboxy-5,7-dichloro-4-phenylaminocarboxylamino-1,2,3,4-tetrahydroquinoline) [Homo sapiens, Mus musculus]; L701,324 (i.e. 7-chloro-4-hydroxy-3(3-phenoxy)phenyl-2(H)-quinolinone) [Homo sapiens, Mus musculus]; Mefenamic acid [Homo sapiens, Mus musculus]
IC50: 0.0012 mM for gavestinel (isoform SULT1B1, using L-triiodothyronine as substrate, in 50 mM Tris/HCl buffer, pH 7.4, 1 mM dithiothreitol, 5 mM MgCl2, and 1 mg/ml bovine serum albumin, at 37°C) [Homo sapiens]; 0.0017 mM for gavestinel (isoform SULT1B1, using xanthurenic acid as substrate, in 50 mM Tris/HCl buffer, pH 7.4, 1 mM dithiothreitol, 5 mM MgCl2, and 1 mg/ml bovine serum albumin, at 37°C) [Homo sapiens]; 0.005 mM for Mefenamic acid (IC50 above 0.005 mM, isoform SULT1B1, using L-triiodothyronine as substrate, in 50 mM Tris/HCl buffer, pH 7.4, 1 mM dithiothreitol, 5 mM MgCl2, and 1 mg/ml bovine serum albumin, at 37°C) [Homo sapiens]; 0.005 mM for Mefenamic acid (IC50 above 0.005 mM, isoform SULT1B1, using xanthurenic acid as substrate, in 50 mM Tris/HCl buffer, pH 7.4, 1 mM dithiothreitol, 5 mM MgCl2, and 1 mg/ml bovine serum albumin, at 37°C) [Homo sapiens]; 0.0337 mM for Kynurenic acid (isoform SULT1B1, using xanthurenic acid as substrate, in 50 mM Tris/HCl buffer, pH 7.4, 1 mM dithiothreitol, 5 mM MgCl2, and 1 mg/ml bovine serum albumin, at 37°C) [Homo sapiens]; 0.0342 mM for 2,6-Dichloro-4-nitrophenol (isoform SULT1B1, using xanthurenic acid as substrate, in 50 mM Tris/HCl buffer, pH 7.4, 1 mM dithiothreitol, 5 mM MgCl2, and 1 mg/ml bovine serum albumin, at 37°C) [Homo sapiens]; 0.0473 mM for L689,560 (isoform SULT1B1, using xanthurenic acid as substrate, in 50 mM Tris/HCl buffer, pH 7.4, 1 mM dithiothreitol, 5 mM MgCl2, and 1 mg/ml bovine serum albumin, at 37°C) [Homo sapiens]; 0.0536 mM for L689,560 (isoform SULT1B1, using L-triiodothyronine as substrate, in 50 mM Tris/HCl buffer, pH 7.4, 1 mM dithiothreitol, 5 mM MgCl2, and 1 mg/ml bovine serum albumin, at 37°C) [Homo sapiens]; 0.1642 mM for 5,7-dichlorokynurenic acid (isoform SULT1B1, using L-triiodothyronine as substrate, in 50 mM Tris/HCl buffer, pH 7.4, 1 mM dithiothreitol, 5 mM MgCl2, and 1 mg/ml bovine serum albumin, at 37°C) [Homo sapiens]; 0.2536 mM for 5,7-dichlorokynurenic acid (isoform SULT1B1, using xanthurenic acid as substrate, in 50 mM Tris/HCl buffer, pH 7.4, 1 mM dithiothreitol, 5 mM MgCl2, and 1 mg/ml bovine serum albumin, at 37°C) [Homo sapiens]; 9 mM for Kynurenic acid (isoform SULT1B1, using L-triiodothyronine as substrate, in 50 mM Tris/HCl buffer, pH 7.4, 1 mM dithiothreitol, 5 mM MgCl2, and 1 mg/ml bovine serum albumin, at 37°C) [Homo sapiens]; 24 mM for 2,6-Dichloro-4-nitrophenol (isoform SULT1B1, using L-triiodothyronine as substrate, in 50 mM Tris/HCl buffer, pH 7.4, 1 mM dithiothreitol, 5 mM MgCl2, and 1 mg/ml bovine serum albumin, at 37°C) [Homo sapiens]
KM: 0.0012 mM for 1-naphthol (isoform SULT1B1, in 50 mM Tris/HCl buffer, pH 7.4, 1 mM dithiothreitol, 5 mM MgCl2, and 1 mg/ml bovine serum albumin, at 37°C) [Homo sapiens]; 0.0051 mM for dehydroepiandrosterone (isoform SULT2A1, in 50 mM Tris/HCl buffer, pH 7.4, 1 mM dithiothreitol, 5 mM MgCl2, and 1 mg/ml bovine serum albumin, at 37°C) [Mus musculus]; 0.0063 mM for xanthurenic acid (isoform SULT1B1, in 50 mM Tris/HCl buffer, pH 7.4, 1 mM dithiothreitol, 5 mM MgCl2, and 1 mg/ml bovine serum albumin, at 37°C) [Homo sapiens]; 0.015 mM for xanthurenic acid (isoform Sult1d1, in 50 mM Tris/HCl buffer, pH 7.4, 1 mM dithiothreitol, 5 mM MgCl2, and 1 mg/ml bovine serum albumin, at 37°C) [Mus musculus]; 0.0209 mM for 3,4-dihydroxyphenylacetic acid (isoform Sult1d1, in 50 mM Tris/HCl buffer, pH 7.4, 1 mM dithiothreitol, 5 mM MgCl2, and 1 mg/ml bovine serum albumin, at 37°C) [Mus musculus]; 0.0399 mM for 4-nitrophenol (isoform SULT1B1, in 50 mM Tris/HCl buffer, pH 7.4, 1 mM dithiothreitol, 5 mM MgCl2, and 1 mg/ml bovine serum albumin, at 37°C) [Homo sapiens]; 0.145 mM for L-triiodothyronine (isoform SULT1B1, in 50 mM Tris/HCl buffer, pH 7.4, 1 mM dithiothreitol, 5 mM MgCl2, and 1 mg/ml bovine serum albumin, at 37°C) [Homo sapiens]; 0.206 mM for xanthurenic acid (isoform SULT1C2, in 50 mM Tris/HCl buffer, pH 7.4, 1 mM dithiothreitol, 5 mM MgCl2, and 1 mg/ml bovine serum albumin, at 37°C) [Homo sapiens]; 0.238 mM for 3-(10,11-dihydro-5H-dibenzo[b,f]azepin-5-yl)-N-methylpropan-1-amine (isoform Sult2a1, in 50 mM Tris/HCl buffer, pH 10.0, 1 mM dithiothreitol, 5 mM MgCl2, and 1 mg/ml bovine serum albumin, at 37°C) [Mus musculus]
Localisation: cytosol [Mus musculus, Homo sapiens]
Cloning: expressed in Escherichia coli BL21(DE3) cells [Mus musculus, Homo sapiens]
Purification: Ni-NTA agarose column chromatography [Mus musculus, Homo sapiens]

Shimada, M.; Matsuda, T.; Sato, A.; Akase, T.; Matsubara, T.; Nagata, K.; Yamazoe, Y. Expression of a skin cholesterol sulfotransferase, St2b2, is a trigger of epidermal cell differentiation (2008), Xenobiotica, 38, 1487-1499.
Organisms: Mus musculus
Natural substrates and products: 3'-phosphoadenylyl sulfate + cholesterol -> adenosine 3',5'-bisphosphate + cholesteryl 3-sulfate
Function: physiological function (expression of St2b2 is a trigger of epidermal cell differentiation by controlling cholesterol sulfate level in the cells)
Expression: up-regulated (highest expression level is detected in epidermis from 3-day-old mice and then decreases before maturation)
Localisation: cytosol
Source tissue: epidermal cell; primary cell; skin (in the basement layer of normal skin)
Cloning: expressed in Escherichia coli strain M15
Purification: Ni-NTA column chromatography

Zhang, X.; Bai, Q.; Xu, L.; Kakiyama, G.; Pandak, W.M.; Zhang, Z.; Ren, S. Cytosolic sulfotransferase 2B1b promotes hepatocyte proliferation gene expression in vivo and in vitro (2012), Am. J. Physiol. Gastrointest. Liver Physiol., 303, G344-G355.
Organisms: Homo sapiens
Natural substrates and products: SULT2B1b catalyzes the sulfation of 3beta-hydroxysteroids and functions as a selective cholesterol and oxysterol sulfotransferase
Function: physiological function (the enzyme SULT2B1b promotes hepatocyte proliferation by inactivating oxysterol/LXR signaling)
Localisation: cytosol
Source tissue: liver
Subunits: x * 41000, SDS-PAGE
Molecular weight: 41000 Da (x * 41000, SDS-PAGE)
Cloning: expressed in livers from Rattus norvegicus and Mus musculus by using a recombinant adenovirus

Gulcan, H.O.; Duffel, M.W. Substrate inhibition in human hydroxysteroid sulfotransferase SULT2A1: studies on the formation of catalytically non-productive enzyme complexes (2011), Arch. Biochem. Biophys., 507, 232-240.
Organisms: Homo sapiens
Natural substrates and products: 3'-phosphoadenylylsulfate + dehydroepiandrosterone -> adenosine 3',5'-bisphosphate + dehydroepiandrosterone 3-sulfate
Inhibitors (-): dehydroepiandrosterone (substrate inhibition); not inhibited by 3'-phosphoadenylylsulfate
Ki: 0.008 mM for dehydroepiandrosterone (in 0.25 M potassium phosphate buffer (pH 7.0), at 37°C)
KM: 0.0008 mM for dehydroepiandrosterone (in 0.25 M potassium phosphate buffer (pH 7.0), at 37°C)
Source tissue: liver
Subunits: x * 34000, SDS-PAGE
Molecular weight: 34000 Da (x * 34000, SDS-PAGE)
Cloning: expressed in Escherichia coli BL21(DE3) cells
Purification: DE52 anion exchange column chromatography and hydroxyapatite column chromatography

Ekuase, E.J.; Liu, Y.; Lehmler, H.J.; Robertson, L.W.; Duffel, M.W. Structure-activity relationships for hydroxylated polychlorinated biphenyls as inhibitors of the sulfation of dehydroepiandrosterone catalyzed by human hydroxysteroid sulfotransferase SULT2A1 (2011), Chem. Res. Toxicol., 24, 1720-1728.
Organisms: Homo sapiens
Natural substrates and products: 3'-phosphoadenylylsulfate + 4'-hydroxy-2',3,4-trichlorobiphenyl -> adenosine 3',5'-bisphosphate + ?; 3'-phosphoadenylylsulfate + 4'-hydroxy-2,3',4-trichlorobiphenyl -> adenosine 3',5'-bisphosphate + ?; 3'-phosphoadenylylsulfate + 4-hydroxy-2',3,5-trichlorobiphenyl -> adenosine 3',5'-bisphosphate + ?; 3'-phosphoadenylylsulfate + 4-hydroxy-2,4'-dichlorobiphenyl -> adenosine 3',5'-bisphosphate + ?; 3'-phosphoadenylylsulfate + 4-hydroxy-3,3',5-trichlorobiphenyl -> adenosine 3',5'-bisphosphate + ?; 3'-phosphoadenylylsulfate + 4-hydroxy-3,3'-dichlorobiphenyl -> adenosine 3',5'-bisphosphate + ?; 3'-phosphoadenylylsulfate + 4-hydroxy-3,5-dichlorobiphenyl -> adenosine 3',5'-bisphosphate + ?; 3'-phosphoadenylylsulfate + dehydroepiandrosterone -> adenosine 3',5'-bisphosphate + dehydroepiandrosterone 3-sulfate
Inhibitors (-): 3',4'-dihydroxy-2,3-dichlorobiphenyl; 3',4'-dihydroxy-4-monochlorobiphenyl; 4'-hydroxy-2',3,4-trichlorobiphenyl; 4'-hydroxy-2,3',4,5'-tetrachlorobiphenyl; 4'-hydroxy-2,3',4-trichlorobiphenyl; 4'-hydroxy-2,3'-dichlorobiphenyl; 4'-hydroxy-2,5-dichlorobiphenyl; 4'-hydroxy-3,4-dichlorobiphenyl; 4'-hydroxy-4-monochlorobiphenyl; 4-hydroxy-2',3,5-trichlorobiphenyl; 4-hydroxy-2,4'-dichlorobiphenyl; 4-hydroxy-3,3',5-trichlorobiphenyl; 4-hydroxy-3,3'-dichlorobiphenyl; 4-hydroxy-3,5-dichlorobiphenyl; 6'-hydroxy-3,3'-4-trichlorobiphenyl
IC50: 0.0006 mM for 4-hydroxy-2',3,5-trichlorobiphenyl (in 0.25 M potassium phosphate at pH 7.0, and 7.5 mM 2-mercaptoethanol, at 37°C); 0.0008 mM for 4'-hydroxy-2,3',4,5'-tetrachlorobiphenyl (in 0.25 M potassium phosphate at pH 7.0, and 7.5 mM 2-mercaptoethanol, at 37°C); 0.0025 mM for 4'-hydroxy-2',3,4-trichlorobiphenyl (in 0.25 M potassium phosphate at pH 7.0, and 7.5 mM 2-mercaptoethanol, at 37°C); 0.0044 mM for 4'-hydroxy-2,3',4-trichlorobiphenyl (in 0.25 M potassium phosphate at pH 7.0, and 7.5 mM 2-mercaptoethanol, at 37°C); 0.0044 mM for 4-hydroxy-3,3',5-trichlorobiphenyl (in 0.25 M potassium phosphate at pH 7.0, and 7.5 mM 2-mercaptoethanol, at 37°C); 0.0075 mM for 4'-hydroxy-2,5-dichlorobiphenyl (in 0.25 M potassium phosphate at pH 7.0, and 7.5 mM 2-mercaptoethanol, at 37°C); 0.0098 mM for 4'-hydroxy-2,3'-dichlorobiphenyl (in 0.25 M potassium phosphate at pH 7.0, and 7.5 mM 2-mercaptoethanol, at 37°C); 0.01 mM for 4-hydroxy-2,4'-dichlorobiphenyl (in 0.25 M potassium phosphate at pH 7.0, and 7.5 mM 2-mercaptoethanol, at 37°C); 0.013 mM for 4-hydroxy-3,5-dichlorobiphenyl (in 0.25 M potassium phosphate at pH 7.0, and 7.5 mM 2-mercaptoethanol, at 37°C); 0.014 mM for 4-hydroxy-3,3'-dichlorobiphenyl (in 0.25 M potassium phosphate at pH 7.0, and 7.5 mM 2-mercaptoethanol, at 37°C); 0.016 mM for 4'-hydroxy-3,4-dichlorobiphenyl (in 0.25 M potassium phosphate at pH 7.0, and 7.5 mM 2-mercaptoethanol, at 37°C); 0.016 mM for 6'-hydroxy-3,3'-4-trichlorobiphenyl (in 0.25 M potassium phosphate at pH 7.0, and 7.5 mM 2-mercaptoethanol, at 37°C); 0.016 mM for 3',4'-dihydroxy-2,3-dichlorobiphenyl (in 0.25 M potassium phosphate at pH 7.0, and 7.5 mM 2-mercaptoethanol, at 37°C); 0.028 mM for 4'-hydroxy-4-monochlorobiphenyl (in 0.25 M potassium phosphate at pH 7.0, and 7.5 mM 2-mercaptoethanol, at 37°C); 0.096 mM for 3',4'-dihydroxy-4-monochlorobiphenyl (in 0.25 M potassium phosphate at pH 7.0, and 7.5 mM 2-mercaptoethanol, at 37°C)
KM: 0.0008 mM for dehydroepiandrosterone (in 0.25 M potassium phosphate at pH 7.0, and 7.5 mM 2-mercaptoethanol, at 37°C); 0.0081 mM for 4-hydroxy-2',3,5-trichlorobiphenyl (in 0.25 M potassium phosphate at pH 7.0, and 7.5 mM 2-mercaptoethanol, at 37°C); 0.0085 mM for 4-hydroxy-3,5-dichlorobiphenyl (in 0.25 M potassium phosphate at pH 7.0, and 7.5 mM 2-mercaptoethanol, at 37°C); 0.0086 mM for 4'-hydroxy-2,3',4-trichlorobiphenyl (in 0.25 M potassium phosphate at pH 7.0, and 7.5 mM 2-mercaptoethanol, at 37°C); 0.0136 mM for 4-hydroxy-3,3',5-trichlorobiphenyl (in 0.25 M potassium phosphate at pH 7.0, and 7.5 mM 2-mercaptoethanol, at 37°C); 0.0262 mM for 4'-hydroxy-2',3,4-trichlorobiphenyl (in 0.25 M potassium phosphate at pH 7.0, and 7.5 mM 2-mercaptoethanol, at 37°C); 0.0366 mM for 4-hydroxy-3,3'-dichlorobiphenyl (in 0.25 M potassium phosphate at pH 7.0, and 7.5 mM 2-mercaptoethanol, at 37°C); 0.0568 mM for 4-hydroxy-2,4'-dichlorobiphenyl (in 0.25 M potassium phosphate at pH 7.0, and 7.5 mM 2-mercaptoethanol, at 37°C)
Subunits: x * 33785, calculated from amino acid sequence
Molecular weight: 33785 Da (x * 33785, calculated from amino acid sequence)
Cloning: expressed in Escherichia coli BL21(DE3) cells

Kurogi, K.; Sakakibara, Y.; Kamemoto, Y.; Takahashi, S.; Yasuda, S.; Liu, M.C.; Suiko, M. Mouse cytosolic sulfotransferase SULT2B1b interacts with cytoskeletal proteins via a proline/serine-rich C-terminus (2010), FEBS J., 277, 3804-3811.
Organisms: Mus musculus
Natural substrates and products: 3'-phosphoadenylylsulfate + cholesterol -> adenosine 3',5'-bisphosphate + cholesterol 3-sulfate; 3'-phosphoadenylylsulfate + dehydroepiandrosterone -> adenosine 3',5'-bisphosphate + dehydroepiandrosterone 3-sulfate (best substrate); 3'-phosphoadenylylsulfate + pregnenolone -> adenosine 3',5'-bisphosphate + pregnenolone 3-sulfate; the proline/serine-rich C-terminal tail is not required for the catalytic activity of SULT2B1b
Specific activity: 0.045 µmol/min/mg (full-length enzyme, using cholesterol as substrate, at pH 7.5 and 37°C); 0.9599 µmol/min/mg (full-length enzyme, using pregnenolone as substrate, at pH 7.5 and 37°C); 0.9993 µmol/min/mg (full-length enzyme, using dehydroepiandrosterone as substrate, at pH 7.5 and 37°C)
Function: physiological function (isoform SULT2B1b interacts with cytoskeletal proteins via a proline/serine-rich C-terminus. Such an interaction allows the enzyme to move along microfilaments such as actin filaments, and catalyze the sulfation of hydroxysteroids at specific intracellular locations)
Localisation: cytosol
Subunits: x * 38400, SDS-PAGE
Molecular weight: 38400 Da (x * 38400, SDS-PAGE)
Cloning: expressed in NIH/3T3 cells and in Escherichia coli BL21 cells

Koizumi, M. Momoeda, M.; Hiroi, H.; Hosokawa, Y.; Tsutsumi, R.; Osuga, Y.; Yano, T.; Taketani, Y.: Expression and regulation of cholesterol sulfotransferase (SULT2B1b) in human endometrium (2010), Fertil. Steril., 93, 1538-1544.
Organisms: Homo sapiens
Expression: up-regulated (the amount of SULT2B1b mRNA in human endometrial tissues is significantly higher during the midluteal phase than during other phases of the menstrual cycle. Expression of SULT2B1b mRNA is induced by cAMP or phosphate in human endometrial stromal cells, whereas it is induced by cAMP or relaxin in endometrial epithelial cells)
Source tissue: endometrial stromal cell; uterine endometrium; uterine epithelium

Ou, Z.; Shi, X.; Gilroy, R.K.; Kirisci, L.; Romkes, M.; Lynch, C.; Wang, H.; Xu, M.; Jiang, M.; Ren, S.; Gramignoli, R.; Strom, S.C.; Huang, M.; Xie, W. Regulation of the human hydroxysteroid sulfotransferase (SULT2A1) by RORalpha and RORgamma and its potential relevance to human liver diseases (2013), Mol. Endocrinol., 27, 106-115.
Organisms: Homo sapiens
Natural substrates and products: 3'-phosphoadenylylsulfate + dehydroepiandrosterone -> adenosine 3',5'-bisphosphate + dehydroepiandrosterone 3-sulfate
Expression: down-regulated (down-regulation of RORalpha and/or RORgamma by small interfering RNA inhibits the expression of endogenous SULT2A1); up-regulated (retinoid-related orphan receptor (ROR)alpha and RORgamma transactivate the SULT2A1 gene promoter through their binding to a ROR response element found in the SULT2A1 gene promoter)
Source tissue: Hep-G2 cell; hepatocyte; liver

Yang, X.; Xu, Y.; Guo, F.; Ning, Y.; Zhi, X.; Yin, L.; Li, X. Hydroxysteroid sulfotransferase SULT2B1b promotes hepatocellular carcinoma cells proliferation in vitro and in vivo (2013), PLoS ONE, 8, e60853.
Organisms: Homo sapiens
Natural substrates and products: 3'-phosphoadenylylsulfate + cholesterol -> adenosine 3',5'-bisphosphate + cholesterol 3-sulfate
Function: malfunction (knockdown of SULT2B1 in Hepa1-6 cells induces cell-cycle arrest and apoptosis and suppresses tumorigenesis in vivo); physiological function (SULT2B1b expression promotes proliferation of hepatocellular carcinoma cells in vitro and in vivo, which may contribute to the progression of hepatocellular carcinoma)
Expression: down-regulated (inhibition of SULT2B1b expression induces cell-cycle arrest and apoptosis in Hepa1-6 cells by upregulating the expression of FAS, downregulating the expression of cyclinB1, BCL2 and MYC in vitro and in vivo at both the transcript and protein levels. Knock-down of SULT2B1b expression significantly suppresses tumor growth in nude mouse xenografts); up-regulated (SULT2B1 is comparatively higher in the human hepatocarcinoma tumorous tissues than their adjacent tissues)
Source tissue: BEL-7402 cell; HEP-3B cell; HEPA 1-6 cell; hepatocarcinoma cell; Huh-7 cell; SMMC-7721 cell (highest expression)
Subunits: x * 41000, SDS-PAGE
Molecular weight: 41000 Da (x * 41000, SDS-PAGE)

Maiti, S.; Chen, G. Ethanol up-regulates phenol sulfotransferase (SULT1A1) and hydroxysteroid sulfotransferase (SULT2A1) in rat liver and intestine (2015), Arch. Physiol. Biochem., 121, 68-74.
Organisms: Rattus norvegicus
Expression: up-regulated (a 2 week's ethanol ingestion up-regulates hydroxysteroid sulfotransferase SULT2A1 in male rat liver and intestine)
Source tissue: intestine; liver

Ou, Z.; Jiang, M.; Hu, B.; Huang, Y.; Xu, M.; Ren, S.; Li, S.; Liu, S.; Xie, W.; Huang, M. Transcriptional regulation of human hydroxysteroid sulfotransferase SULT2A1 by LXR? (2014), Drug Metab. Dispos., 42, 1684-1689.
Organisms: Homo sapiens
Expression: up-regulated (activation of liver X receptor alpha as well as liver X receptor synthetic ligands like TO901317 and GW3965 induce the expression of isoform SULT2A1 at mRNA, protein, and enzymatic levels)
Source tissue: Hep-G2 cell; liver

Squirewell, E.J.; Qin, X.; Duffel, M.W. Endoxifen and other metabolites of tamoxifen inhibit human hydroxysteroid sulfotransferase 2A1 (hSULT2A1) (2014), Drug Metab. Dispos., 42, 1843-1850.
Organisms: Homo sapiens
Natural substrates and products: 3'-phosphoadenylyl sulfate + dehydroepiandrosterone -> adenosine 3',5'-bisphosphate + dehydroepiandrosterone sulfate; 3'-phosphoadenylyl sulfate + pregnenolone -> adenosine 3',5'-bisphosphate + pregnenolone sulfate
Inhibitors (-): 4-hydroxytamoxifen (noncompetitive inhibition); endoxifen (i.e. 4-hydroxy-N-desmethyltamoxifen, potent noncompetitive inhibition); N-demethyltamoxifen (competitive inhibition); tamoxifen N-oxide (noncompetitive inhibition)
Ki: 0.0028 mM for endoxifen (with dehydroepiandrosterone as substrate, at pH 7.4 and 37°C); 0.0035 mM for endoxifen (with pregnenolone as substrate, at pH 7.4 and 37°C); 0.0096 mM for tamoxifen N-oxide (with dehydroepiandrosterone as substrate, at pH 7.4 and 37°C); 0.0098 mM for N-demethyltamoxifen (with pregnenolone as substrate, at pH 7.4 and 37°C); 0.0127 mM for 4-hydroxytamoxifen (with pregnenolone as substrate, at pH 7.4 and 37°C); 0.0169 mM for tamoxifen N-oxide (with pregnenolone as substrate, at pH 7.4 and 37°C); 0.0172 mM for N-demethyltamoxifen (with dehydroepiandrosterone as substrate, at pH 7.4 and 37°C); 0.0194 mM for 4-hydroxytamoxifen (with dehydroepiandrosterone as substrate, at pH 7.4 and 37°C)
IC50: 0.0017 mM for endoxifen (with dehydroepiandrosterone as substrate, at pH 7.4 and 37°C); 0.0027 mM for endoxifen (with pregnenolone as substrate, at pH 7.4 and 37°C); 0.0083 mM for N-demethyltamoxifen (with dehydroepiandrosterone as substrate, at pH 7.4 and 37°C); 0.01 mM for 4-hydroxytamoxifen (with dehydroepiandrosterone as substrate, at pH 7.4 and 37°C); 0.0111 mM for tamoxifen N-oxide (with dehydroepiandrosterone as substrate, at pH 7.4 and 37°C); 0.015 mM for N-demethyltamoxifen (with pregnenolone as substrate, at pH 7.4 and 37°C); 0.0161 mM for tamoxifen N-oxide (with pregnenolone as substrate, at pH 7.4 and 37°C); 0.0167 mM for 4-hydroxytamoxifen (with pregnenolone as substrate, at pH 7.4 and 37°C)
Cloning: expressed in Escherichia coli BL21(DE3) cells
Purification: DE-52 column chromatography and hydroxyapatite column chromatography

Falany, C.N.; Rohn-Glowacki, K.J. SULT2B1: unique properties and characteristics of a hydroxysteroid sulfotransferase family (2013), Drug Metab. Rev., 45, 388-400.
Organisms: Homo sapiens
Substrates and products: 3'-phosphoadenylyl sulfate + cholesterol -> adenosine 3',5'-bisphosphate + cholesterol sulfate; 3'-phosphoadenylyl sulfate + dehydroepiandrosterone -> adenosine 3',5'-bisphosphate + dehydroepiandrosterone sulfate; 3'-phosphoadenylyl sulfate + oxysterol -> adenosine 3',5'-bisphosphate + oxysterol sulfate; 3'-phosphoadenylyl sulfate + pregnenolone -> adenosine 3',5'-bisphosphate + pregnenolone sulfate; the enzyme shows selectivity for sulfation of 3beta-hydroxysteroids and demonstrates little activity with 3alpha-hydroxysteroids and estrogens
Localisation: cytosol; nucleus
Source tissue: benign prostatic hyperplasia cell; BeWo cell; brain; breast adenocarcinoma cell; intestine; keratinocyte; LNCaP cell; prostate adenocarcinoma cell; prostate gland epithelium; skin; syncytiotrophoblast

Huang, C.; Zhou, T.; Chen, Y.; Sun, T.; Zhang, S.; Chen, G. Estrogen-related receptor ERRalpha regulation of human hydroxysteroid sulfotransferase (SULT2A1) gene expression in human Caco-2 cells (2014), J. Biochem. Mol. Toxicol., 28, 32-38.
Organisms: Homo sapiens
Natural substrates and products: 3'-phosphoadenylyl sulfate + dehydroepiandrosterone -> adenosine 3',5'-bisphosphate + dehydroepiandrosterone sulfate
Expression: up-regulated (estrogen-related receptor alpha upregulates SULT2A1 transcription in Caco-2 cells)
Source tissue: Caco-2 cell

Hashiguchi, T.; Kurogi, K.; Shimohira, T.; Teramoto, T.; Liu, M.C.; Suiko, M.; Sakakibara, Y. DELTA4-3-ketosteroids as a new class of substrates for the cytosolic sulfotransferases (2017), Biochim. Biophys. Acta, 1861, 2883-2890.
Organisms: Homo sapiens
Natural substrates and products: 3'-phosphoadenylyl sulfate + 4-androstene-3,17-dione -> adenosine 3',5'-bisphosphate + 3-O-sulfo-3,5-androstadien-3-ol-17-one; 3'-phosphoadenylyl sulfate + dehydroepiandrosterone -> adenosine 3',5'-bisphosphate + dehydroepiandrosterone 3-O-sulfate; enzyme SULT2A1 sulfates the 3alpha- or 3beta-hydroxyl group of hydroxysteroids, as well as the 17-hydroxyl group of testosterone. SULT2A1 can also sulfate 24-hydroxyl group of hydroxycholesterol, and mediate the N-sulfoconjugation of quinolones and other amine drugs in human liver
Substrates and products: 3'-phosphoadenylyl sulfate + 6beta-hydroxytestosterone -> adenosine 3',5'-bisphosphate + ?; 3'-phosphoadenylyl sulfate + aldosterone -> adenosine 3',5'-bisphosphate + ?; 3'-phosphoadenylyl sulfate + cortisol -> adenosine 3',5'-bisphosphate + ?; 3'-phosphoadenylyl sulfate + cortisone -> adenosine 3',5'-bisphosphate + ?; 3'-phosphoadenylyl sulfate + dehydroepiandrosterone -> adenosine 3',5'-bisphosphate + dehydroepiandrosterone 3-O-sulfate (preferred substrate); 3'-phosphoadenylyl sulfate + progesterone -> adenosine 3',5'-bisphosphate + progesterone sulfate; 3'-phosphoadenylyl sulfate + testosterone -> adenosine 3',5'-bisphosphate + ?; product identification by mass spectrometry analysis. No activity with 1,4-androstadiene-3,17-dione, which contains an additional 1,2-double bond in the A ring in contrast to 4-androstene-3,17-dione. Substrate specificity with DELTA4-3-keto steroids , overview. Cortisone, cortisol, aldosterone, testosterone, and 6beta-hydroxytestosterone contain both a hydroxyl group as well as a 3-carbonyl group. Whether the 3-carbonyl group in these compounds, in addition to the 3beta-hydroxyl group, can also be sulfated by SULT2A1 remains to be clarified
Function: metabolism (enzyme SULT1E1 cannot catalyze the sulfation of either of these two DELTA4-3-ketosteroids, whereas SULT2B1b exhibits weak activity toward only 4-androstene-3,17-dione (7.1 pmol/min/mg enzyme), but not progesterone. Thus, SULT2A1 may be the only major human SULT that is capable of sulfating DELTA4-3-ketosteroids, particularly 4-androstene-3,17-dione); modeling of the binding of hSULT2A1 with substrate 4-androstene-3,17-dione using the crystal structure of 3-ketosteroid-DELTA4-(5alpha)-dehydrogenase from Rhodococcus jostii RHA1 in complex with 4-androstene-3,17-dione (PDB ID 4AT2) and two crystal structures of human SULT2A1 in complex with DHEA and lithocholic acid (PDB IDs 1J99 and 3F3Y) as templates. The intact steroid nucleus is important for the binding of DELTA4-3-keto steroids by SULT2A1. Proposed mechanism of DELTA4-3-ketosteroid sulfation by SULT2A1, overview. Enzyme residues W77 and H99 are likely involved in the catalysis, possibly in the deprotonation of C-6. The sulfation of 4-androstene-3,17-dione might progress through the formation of a hydroxyl group which is a typical target for sulfation, it would require the isomerization of 4-androstene-3,17-dione from a keto form to an enol form
Localisation: cytosol
Source tissue: liver
Variants: H99A (site-directed mutagenesis, 50% reduced sulfating activity toward 4-androstene-3,17-dione compared to wild-type); H99S (site-directed mutagenesis, mutant H99S shows complete loss of the sulfating activity toward 4-androstene-3,17-dione); W77A (site-directed mutagenesis, 50% reduced sulfating activity toward 4-androstene-3,17-dione compared to wild-type); Y160F (site-directed mutagenesis, unaltered sulfating activity toward 4-androstene-3,17-dione compared to wild-type); Y231F (site-directed mutagenesis, unaltered sulfating activity toward 4-androstene-3,17-dione compared to wild-type)
Cloning: gene SULT2A1, recombinant expression of wild-type and mutant enzymes in Escherichia coli strain BL21

Enzyme: EC 2.8.2.15: steroid sulfotransferase.
Miyata 2006b, Protein: wild-type C57BL/6N mice and farnesoid X receptor FXR-null mice
Miyata 2006b, Names used: hydroxysteroid sulfotransferase; cf. EC 2.8.2.2; Sult2a
Senggunprai 2009, Names used: cytosolic sulfotransferase [Mus musculus, Homo sapiens]; SULT1B1 (isoform) [Homo sapiens]; SULT1C2 (isoform) [Homo sapiens]; SULT1D1 (isoform) [Mus musculus]; SULT2A1 (isoform) [Mus musculus]
Shimada 2008, Names used: cholesterol sulfotransferase; St2b2
Zhang 2012, Names used: sulfotransferase 2B1b
Gulcan 2011, Names used: hydroxysteroid sulfotransferase; SULT2A1
Ekuase 2011, Names used: hydroxysteroid sulfotransferase; SULT2A1
Kurogi 2010, Names used: sulfotransferase SULT2B1b
Koizumi 2010, Names used: cholesterol sulfotransferase; SULT2B1b
Ou 2013, Names used: hydroxysteroid sulfotransferase; SULT2A1
Yang 2013, Names used: hydroxysteroid sulfotransferase
Maiti 2015, Names used: hydroxysteroid sulfotransferase; SULT2A1
Ou 2014, Names used: hydroxysteroid sulfotransferase; SULT2A1
Squirewell 2014, Protein: SULT2A1 (Q06520)
Squirewell 2014, Names used: human hydroxysteroid sulfotransferase 2A1; SULT2A1
Falany 2013, Protein: SULT2B1 (O00204)
Falany 2013, Names used: hydroxysteroid sulfotransferase; SULT2B1
Huang 2014, Protein: SULT2A1 (Q06520)
Huang 2014, Names used: hydroxysteroid sulfotransferase; SULT2A1
Hashiguchi 2017, Protein: SULT2A1 (Q06520)
Hashiguchi 2017, Names used: cytosolic sulfotransferase; hSULT2A1; SULT2A1